apical protein localization enabled by V-ATPase
Organism: Danio rerio
Type: Gene Ontology causal activity model

Activities in causal order:
1. activity of atp6ap1b [PMID 32328632]
   is causally upstream of or within step 2 (apical protein localization) [PMID 32328632]
2. apical protein localization
   occurs in: intestinal epithelial cell [PMID 32328632]
3. activity of ZDB-GENE-210115-5 [PMID 32328632]
   is causally upstream of or within apical protein localization [PMID 32328632]
4. activity of ZDB-GENE-210115-3 [PMID 32328632]
   is causally upstream of or within apical protein localization [PMID 32328632]
5. activity of ZDB-GENE-210115-2 [PMID 32328632]
   is causally upstream of or within apical protein localization [PMID 32328632]
6. activity of ZDB-GENE-210115-4 [PMID 32328632]
   is causally upstream of or within apical protein localization [PMID 32328632]
7. activity of atp6ap2 [PMID 32328632]
   is causally upstream of or within apical protein localization [PMID 32328632]
8. activity of atp6v0ca [PMID 32328632]
   is causally upstream of or within apical protein localization [PMID 32328632]
9. activity of atp6v0d1 [PMID 32328632]
   is causally upstream of or within apical protein localization [PMID 32328632]
10. activity of atp6v1aa [PMID 32328632]
   is causally upstream of or within apical protein localization [PMID 32328632]
11. activity of atp6v1f [PMID 32328632]
   is causally upstream of or within apical protein localization [PMID 32328632]

Gene products: ZDB-GENE-210115-2, ZDB-GENE-210115-3, ZDB-GENE-210115-4, ZDB-GENE-210115-5, atp6ap1b, atp6ap2, atp6v0ca, atp6v0d1, atp6v1aa, atp6v1f